# Autographiviridae exonuclease
KEGG ortholog K27303
